EC 3.2.1.7: inulinase (BRENDA) (part 1 of 4)
Reaction: Endohydrolysis of (2->1)-beta-D-fructosidic linkages in inulin
Class: Hydrolases > Glycosylases > Glycosidases, i.e. enzymes that hydrolyse O- and S-glycosyl compounds
Synonyms: 2,1-beta-D-fructanfructanohydrolase, beta-D-fructan fructanohydrolase, Endo I, Endo-I, Endo-II, endo-inulinase, endoinulinase, EnIA, fructofuranosyl hydrolase, Fructozyme L, Insulinase, Inu2, InuA, inuC, inuE, inulase, P-III
KEGG pathways: Biosynthesis of secondary metabolites; Galactose metabolism; Starch and sucrose metabolism
MetaCyc pathways: sucrose degradation III (sucrose invertase); sucrose degradation V (sucrose alpha-glucosidase)

Protein in Aspergillus niger: studied in [Zaita 2000, Torabizadeh 2011, Nguyen 2011, Volkov 2012, He 2014, Housseiny 2014, Tian 2014, Rawat 2015]; commercial inulinase preparation [Catana 2005]; commercial preparation of inulinases [Rocha 2005]; 20 OSM [Skowronek 2006]; inuA (A5ABL2) (strain NK-126, 12, 817 and TISTR 3570) [Chi 2009]; inuA (O74641) [Basso 2010, Huazano-Garcia 2018, Han 2017, Karboune 2018]; Q8J229 [Torabizadeh 2010]; A0A221C6S1 [Xu 2016]; inuA (A5ABL2), inuA (O74641) [Chikkerur 2018]
Natural substrates and products in Aspergillus niger: the strain produces a mixture of endo- and exo-inulinases liberating oligosaccharides (1-kestose and 1-nystose) along with fructose [Rawat 2015]; endo-inulinase breaks down the internal beta-(2,1) glycosidic linkages of inulin and liberates fructooligosaccharides (FOS) with degree of polymerization (DP) 3 to DP6 as major products [Huazano-Garcia 2018]; inulin + H2O -> inulooligosaccharides [Xu 2016]; endo-inulinase hydrolyzes inulin to short chain fructooligosaccharides (FOS) [Chikkerur 2018]
Substrates and products in Aspergillus niger: inulin + H2O -> ? [Zaita 2000, Chi 2009, Han 2017]; sucrose + H2O -> alpha-D-glucopyranose + beta-D-fructofuranose [Catana 2005]; inulin + H2O -> ? (during the hydrolysis process, at first longer saccharide chains appear, which are subsequently cut into shorter fragments) [Skowronek 2006]; purified inulinase shows no detectable activity toward sucrose and little activity toward raffinose (0.8% of relative enzyme activity on inulin) [Skowronek 2006]; inulin + H2O -> ? (best substrate is inulin from chicory, followed in decreasing order by inulins from topinambur and dahlia) [Volkov 2012]; raffinose + H2O -> ? [Volkov 2012]; sucrose + H2O -> D-glucose + D-fructose [Volkov 2012]; agavin + H2O -> ? (hydrolysis of agavins from stems of Agave angustifolia, from 8-year-old plants collected in Santiago Matatlan region, Oaxaca, Mexico. Analysis of hydrolysis products from reaction of endo-inulinase and exo-inulinase (EC 3.2.1.80) on agavins, detailed overview. Complete hydrolysis of agavins from Agave angustifolia is not reached in any of the inulinase treatments employed. A mixture of 25% exo- and 75% endo-inulinase shows a positive synergistic action on agavins degradation because it significantly reduces the hydrolysis time in relation to the use of only endo-inulinase treatments) [Huazano-Garcia 2018]; inulin + H2O -> inulooligosaccharides (using inulin from Jerusalem artichoke) [Xu 2016]; kestopentaose + H2O -> ? [Chikkerur 2018]; enzymatic synthesis of fructooligosaccharides (FOS) from sucrose by endo-inulinase-catalyzed transfructosylation reaction of sucrose in biphasic systems, production of FOS from sucrose by commercial inulinase from Aspergillus niger, modeling, overview. With the use of maple syrup 66°Bx-based biphasic medium, kestose, nystose, and fructosyl-nystose are all produced during the first 16 h, with a relative proportion of 78.79%, 20.34%, and 0.86%, respectively [Karboune 2018]
Metals and ions in Aspergillus niger: Mn2+ (immobilized enzyme on bromoacetyl-cellulose, 124% of the activity of free enzyme) [Zaita 2000]; Mn2+ (immobilized enzyme on cellulose-carbonate, 160% of the activity of free enzyme) [Zaita 2000]; Mn2+ (immobilized enzyme on CNBr-activated Sepharose 4B, 168% of the activity of free enzyme) [Zaita 2000]; Ca2+ [Skowronek 2006]
Activators (+) in Aspergillus niger: the fungus shows good growth on a medium containing 40% (v/v) of dandelion tap root extract composed of 50 g tap roots blended with 200 ml water and 2% yeast extract medium and produces 55 U/ml of inulinase activity in 96 h at 30°C and 150 rpm during the liquid fermentation. Dandelion tap root extract in the liquid medium induces the endoinulinase synthesis [Chi 2009]
Inhibitors (-) in Aspergillus niger: Fe3+ [Zaita 2000]; p-chloromercuribenzoate [Zaita 2000, Skowronek 2006]; Cd2+ (1 mM, strong inhibition) [Skowronek 2006]; Co2+ (1 mM, strong inhibition) [Skowronek 2006]; EDTA (1 mM, 83% inhibition) [Skowronek 2006]; Fe3+ (1 mM, strong inhibition) [Skowronek 2006]; Hg2+ (1 mM, complete inactivation) [Skowronek 2006]; Mn2+ (1 mM, complete inactivation) [Skowronek 2006]; Ni2+ (1 mM, strong inhibition) [Skowronek 2006]; Zn2+ (1 mM, strong inhibition) [Skowronek 2006]; pyridoxal 5'-phosphate (treatment leads to immediate deactivation with reactivation in samples treated at concentrations below 0.25 mM. Treatment results in an increase in alpha-helix content from 13.6% to 17.6% after modification and an increase in melting temperature by 8 degrees) [Torabizadeh 2010]
KM in Aspergillus niger: 82 mM for sucrose (free enzyme) [Catana 2005]; 184 mM for sucrose (immobilized enzyme) [Catana 2005]; Michaelis-Menten kinetics [Nguyen 2011]
Specific activity in Aspergillus niger: 1158 µmol/min/mg [Skowronek 2006]; 0.5 µmol/min/mg (substrate raffinose, pH 5.0, 50°C) [Volkov 2012]; 8 µmol/min/mg (substrate sucrose, pH 5.0, 50°C) [Volkov 2012]; 32 µmol/min/mg (substrate inulin from chicory, pH 5.0, 50°C) [Volkov 2012]; 1206.63 µmol/min/mg (purified recombinant enzyme, pH 4.5, 60°C) [Han 2017]; specific activity of the crude commercial inulinase enzyme is estimated to be 1.2596 mmol/mg protein/min, while that of the purified endo-inulinase enzyme is found to be 10.372 mmol/mg protein/min [Karboune 2018]
Function in Aspergillus niger: screening of diverse fungal strains for exo- and endoinulinase and sucrase activities on different substrate sources, overview. Aspergillus niger strain ATCC 26011 has endo- and exoinulinase activities [Rawat 2015]; evolution (the enzyme belongs to the glycoside hydrolase family 32, GH32) [Chikkerur 2018]; in silico evaluation and identification of fungi capable of producing endo-inulinase enzyme, overview. The enzyme endo-inulinase hydrolyzes inulin to short chain fructooligosaccharides (FOS). Molecular docking, and molecular dynamic simulation analyses, structure homology modeling [Chikkerur 2018]; in silico evaluation and identification of fungi capable of producing endo-inulinase enzyme, overview. The enzyme endo-inulinase hydrolyzes inulin to short chain fructooligosaccharides (FOS). Molecular docking, and molecular dynamic simulation analyses, structure homology modeling. Docking with kestopentaose substrate [Chikkerur 2018]; reaction selectivity of transfructosylation vs. hydrolysis of endo-inulinase from Aspergillus niger in selected biphasic media, overview [Karboune 2018]
Localisation in Aspergillus niger: extracellular [Zaita 2000, Skowronek 2006, Rawat 2015, Chikkerur 2018]; intracellular [Rawat 2015]
Source tissue in Aspergillus niger: culture filtrate [Skowronek 2006]; commercial preparation [Torabizadeh 2010, Torabizadeh 2011, Huazano-Garcia 2018, Karboune 2018]
Post-translational modification in Aspergillus niger: glycoprotein (carbohydrate content is about 44.5%) [Skowronek 2006]; glycoprotein (sequence contains 5 potential sites of glycosylation) [Basso 2010]; glycoprotein (deglycosylation of the recombinant enzyme by endoglycosidase Endo H) [Han 2017]
Variants in Aspergillus niger: structural and storage and functional thermostabilization of endo-inulinase through semi-rational modification of surface accessible lysine residues by pyridoxal 5'-phosphate and ascorbate reduction, method, molecular dynamics simulation, overview [Torabizadeh 2011]; enzyme immobilization on chitin beads, half-life time of immobilized endo-inulinase in a packed-bed column reactor is 48 days [Nguyen 2011]; maximum activity of recombinant endoinulinase, expressed in Pichia pastoris strain KM71, is 858 U/ml obtained at 120 h of the high cell density fermentation process. Inulooligosaccharides (IOS) are harvested with high concentration of 365.1 g/l and high yield up to 91.3%. IOS with different degrees of polymerization (DP) of mainly DP3-6 are distributed in the final reaction products [Xu 2016]
Subunits in Aspergillus niger: monomer (1 * 69000, SDS-PAGE) [Skowronek 2006]; x * 56000, SDS-PAGE [Volkov 2012]; x * 56510, deglycosylated recombinant enzyme, SDS-PAGE [Han 2017]; x * 66200, recombinant enzyme, SDS-PAGE [Xu 2016]; three-dimensional enzyme structure modeling [Chikkerur 2018]
Molecular weight in Aspergillus niger: 64000 Da (gel filtration) [Skowronek 2006]; 69000 Da (1 * 69000, SDS-PAGE) [Skowronek 2006]; 55900 Da (sequence analysis) [Chi 2009]; 56000 Da (x * 56000, SDS-PAGE) [Volkov 2012]
pH optimum in Aspergillus niger: 4 (immobilized enzyme) [Catana 2005]; 4.5 (free enzyme) [Catana 2005, Rocha 2005]; 5.5 (immobilized enzyme) [Rocha 2005]; 5 [Skowronek 2006]; 5.5-6 (assay at) [Torabizadeh 2011]; 4.5-5 (immobilized enzyme) [Nguyen 2011]; 5.5-6 (free enzyme) [Nguyen 2011]; 6 [He 2014]; 5 (assay at) [Rawat 2015]; 4.5 (assay at) [Huazano-Garcia 2018]; 4.5 (recombinant enzyme) [Han 2017]
pH range in Aspergillus niger: 3-7 (over 70% of maximal activity within this range, profile overview) [Han 2017]
Temperature optimum in Aspergillus niger: 60 °C (immobilized enzyme on cellulose-carbonate) [Zaita 2000]; 50-60 °C (immobilized enzyme) [Catana 2005]; 60 °C (free enzyme) [Catana 2005, Nguyen 2011]; 50 °C (immobilized enzyme) [Rocha 2005]; 55 °C (free enzyme) [Rocha 2005]; 55 °C [Skowronek 2006]; 37 °C (assay at) [Torabizadeh 2011]; 65 °C (immobilized enzyme) [Nguyen 2011]; 60 °C [He 2014]; 50 °C (assay at) [Rawat 2015]; 60 °C (assay at) [Huazano-Garcia 2018]; 60 °C (recombinant enzyme) [Han 2017]
Temperature range in Aspergillus niger: 35-70 °C (maximal activity at 60°C, 70% activity at 35°C, 80% at 50°C and 70°C, profile overview) [Han 2017]
pI in Aspergillus niger: 3.85 (chromatofocusing) [Skowronek 2006]; 3 (isoelctric focusing) [Volkov 2012]
pH stability in Aspergillus niger: 4-7 (stable) [Skowronek 2006]; 2-8 (purified recombinant enzyme, 120 min, over 50% activity remaining, completely stable at pH 4.5, profile overview) [Han 2017]
Thermal stability in Aspergillus niger: 55 °C (stable below) [Skowronek 2006]; 64.1 °C (melting temperature, native enzyme) [Torabizadeh 2010]; 72.2 °C (melting temperature, pyridoxal 5'-phosphate-treated enzyme) [Torabizadeh 2010]; thermostability and thermodynamics analysis of native and of modified enzymes, detailed overview. The thermal unfolding processes of endo-inulinase is irreversible [Torabizadeh 2011]; 60 °C (residual activity of 90% and 95% of free and immobilized enzymes after 5 days of incubation without substrate at pH of 4.5-6.5) [Nguyen 2011]; 30 °C (purified recombinant enzyme, 120 min, 90% activity remaining) [Han 2017]; 60 °C (purified recombinant enzyme, 120 min, 60% activity remaining) [Han 2017]; 70 °C (purified recombinant enzyme, 120 min, 10% activity remaining) [Han 2017]
Storage in Aspergillus niger: 4°C, immobilized endo-inulinase, stable for at least 1 year [Nguyen 2011]
Crystal structure in Aspergillus niger: homology modeling, docking and molecular simulations using structure of Aspergillus awamori as a template. The thermodynamic equilibrium is reached after a few picoseconds, the enzyme toggles between two states during the entire equilibrium phase of the dynamics. The first conformation of the funnel domain corresponds to the closed/inactive state whereas the second conformation corresponds to the open/active conformation [Basso 2010]
Cloning in Aspergillus niger: expresion in Penicillium canescens [Volkov 2012]; expression in Pichia pastoris [He 2014]; gene inuA, recombinant overexpresssion in Yarrowia lipolytica strain Enop56 (engineered from strain Po1h), during fermentation with an inulin concentration of 600 g/l in a 10-l bioreactor, the inulinase activity, fructooligosaccharides (FOS) titer, yield, and productivity reach 551.6 U/ml, 546.6 g/l, 0.91 gFOS/g Inulin, and 15.18 g/l/h, respectively [Han 2017]; DNA and amino acid sequence determination and analysis, sequence comparisons, recombinant expression of the codon-optimized gene in Pichia pastoris strain KM71, method optimization, overview [Xu 2016]
Purification in Aspergillus niger: immobilized on Ca-alginate beads [Catana 2005]; immobilized onto Amberlite IRC 50 [Rocha 2005]; recombinant enzyme from Yarrowia lipolytica strain ENop56 by dialysis and anion exchange chromatography, the enzyme is then deglycosylated by endoglycosidase Endo H, followed by gel filtration [Han 2017]; the commercial preparation of endoinulase is further purified 8.2fold by anion exchange chromatography to exclude any exoinulase activity [Karboune 2018]
Application in Aspergillus niger: synthesis (gene expression in Pichia pastoris using codon optimization results in the secretion of recombinant endoinulinase activity that reaches 1349 U/ml. Inulooligosaccharides production from inulin using the recombinant enzyme, after 8 h under optimal conditions, which include 400 g/l inulin, an enzyme concentration of 40 U/g substrate, 50°C and pH 6.0gives a yield of 91%) [He 2014]; synthesis (growth of Aspergillus niger AUMC 9375 on the mixture of a 6:1 w/w ratio of sun flower tuber:lettuce roots, yields the highest levels of inulinase at 50% moisture, 30°C, pH 5.0, with seven days of incubation, and with yeast extract as the best nitrogen source. Purified inulinase is successfully immobilized with an immobilization yield of 71.28%. After incubation for 2 h at 60°C, the free enzyme activity decreases markedly to 10%, whereas that of the immobilized form decreases only to 87%. The immobilized inulinase can be used for 10 cycles and in addition, can be stored for 32 days at 4°C) [Housseiny 2014]; synthesis (application of a bi-enzymatic system based on the combined use of levansucrase from Bacillus amyloliquefaciens and endo-inulinase from Aspergillus niger in a one-step reaction for the synthesis of fructooligosaccharides and oligolevans using sucrose as the sole substrate. The optimal conditions leading to a high yield of short chain fructooligosaccharides, i.e.1:1 ratio, 0.5 h, 0.6 M, are different from those resulting in a high yield of medium chain fructooligosaccharides and oligolevans, i.e. 1.85:1 ratio, 1.77 h, 0.6 M. The production of fructooligosaccharides and oligolevans at a large scale gives a yield of 57-65%, w/w and produces 65.8-266.8 g/l and h, and uses of low temperature of 35°C and low concentrations of sucrose) [Tian 2014]; synthesis (inulooligosaccharides (IOS) represent an important class of oligosaccharides at industrial scale. Efficient conversion of inulin to IOS through endoinulinase from Aspergillus niger) [Xu 2016]; food industry (the enzyme endo-inulinase hydrolyzes inulin to short chain fructooligosaccharides (FOS) that are potential prebiotics with many health promoting benefits. Production of FOS by endo-inulinase is a single step process that yields high quality FOS and excludes any further purification steps) [Chikkerur 2018]; nutrition (the enzyme endo-inulinase hydrolyzes inulin to short chain fructooligosaccharides (FOS) that are potential prebiotics with many health promoting benefits. Production of FOS by endo-inulinase is a single step process that yields high quality FOS and excludes any further purification steps) [Chikkerur 2018]
Application in Aspergillus niger: synthesis (enzymatic synthesis of fructooligosaccharides (FOS) from sucrose by endo-inulinase-catalyzed transfructosylation reaction in biphasic systems, production of FOS from sucrose by commercial inulinase from Aspergillus niger) [Karboune 2018]
Names used in Aspergillus niger: endoinulinase [Zaita 2000, Skowronek 2006, Chi 2009, Rawat 2015, Xu 2016]; P-III [Zaita 2000]; Fructozyme L [Rocha 2005]; endo-inulinase [Torabizadeh 2011, Nguyen 2011, Huazano-Garcia 2018, Han 2017, Chikkerur 2018, Karboune 2018]; InuA [Volkov 2012, Chikkerur 2018]; inuE [He 2014]; 2,1-beta-D-fructanfructanohydrolase [Rawat 2015]; An11g03200 (locus name) [Chikkerur 2018]; inu1 [Karboune 2018]

Protein in Aspergillus ficuum: studied in [Ettalibi 1990, Chen 2009, Ricca 2009, Chen 2012]; JNSP5-06 [Jing 2003]; inu2 (O94220) [Chi 2009, Pouyez 2012, Vandamme 2013, Chikkerur 2018]
Natural substrates and products in Aspergillus ficuum: inulin + H2O -> inulotriose + inulotetraose + inulopentaose [Jing 2003]; endo-inulinase hydrolyzes inulin to short chain fructooligosaccharides (FOS) [Chikkerur 2018]
Substrates and products in Aspergillus ficuum: inulin + H2O -> oligofructosides [Ettalibi 1990]; sucrose + H2O -> D-fructose + D-glucose [Ettalibi 1990, Jing 2003]; inulin + H2O -> inulooligofructose [Jing 2003]; inulin + H2O -> 1-kestose + ? [Chi 2009]; inulin + H2O -> ? [Chen 2009]; inulin + H2O -> ? (product: major products of hydrolysis are fructo-oligosaccharides with degree of polymerization from 3 to 4) [Chen 2012]; inulin + H2O -> inulotetraose + inulotriose (product: enzyme produces equal amounts of inulotetraose and inulotriose) [Vandamme 2013]; kestopentaose + H2O -> ? [Chikkerur 2018]
Metals and ions in Aspergillus ficuum: Ca2+ (increases activity) [Ettalibi 1990]; Mn2+ (5 mM, 114% of initial activity) [Chen 2012]; Zn2+ (5 mM, 124% of initial activity) [Chen 2012]
Activators (+) in Aspergillus ficuum: K+ (5 mM, 113% of initial activity) [Chen 2012]
Inhibitors (-) in Aspergillus ficuum: Ag+ (0.3 mM) [Ettalibi 1990]; Hg2+ (0.02 mM) [Ettalibi 1990]; Mn2+ (0.2 mM MnCl2) [Ettalibi 1990]; N-bromosuccinimide (0.06 mM, strong) [Ettalibi 1990]; Ag+ (complete inhibition, both isoforms Endo-I and Endo-II) [Chen 2009]; Al3+ (strong inhibition, both isoforms Endo-I and Endo-II) [Chen 2009]; Fe2+ (strong inhibition, both isoforms Endo-I and Endo-II) [Chen 2009]; not inhibitory: K+, Ca2+, Li+, EDTA, urea [Chen 2009]; Ag+ (5 mM, no residual activity) [Chen 2012]; Al3+ (5 mM, 17% residual activity) [Chen 2012]; Fe2+ (5 mM, 30% residual activity) [Chen 2012]; Fe3+ (5 mM, 54% residual activity) [Chen 2012]
KM in Aspergillus ficuum: 0.001 mM for inulin (endoinulinase I) [Ettalibi 1990]; 0.005 mM for inulin (endoinulinase III) [Ettalibi 1990]; 0.01 mM for inulin (endoinulinase II) [Ettalibi 1990]; 0.048 mM for sucrose (endoinulinase II) [Ettalibi 1990]; 0.05 mM for sucrose (endoinulinase III) [Ettalibi 1990]; 0.085 mM for sucrose (endoinulinase I) [Ettalibi 1990]; for inulin (Km value is 14.8 mg per ml for isoform Endo-I, and 25.6 mg per ml for isoform Endo-II, pH 5.0, 50°C) [Chen 2009]; proposed kinetic model for fructose production defined within temperature and substrate concentration ranges of industrial interest such as 40-60°C and 3-60 g/l, respectively [Ricca 2009]; for inulin (Km value is 67.4 mg/ml, pH 5.0, 60°C) [Chen 2012]
kcat in Aspergillus ficuum: 0.035 s-1 for sucrose (endoinulinase III) [Ettalibi 1990]; 0.038 s-1 for sucrose (endoinulinase I) [Ettalibi 1990]; 0.053 s-1 for sucrose (endoinulinase II) [Ettalibi 1990]; 0.06 s-1 for inulin (endoinulinase I) [Ettalibi 1990]; 0.162 s-1 for inulin (endoinulinase II) [Ettalibi 1990]; 0.35 s-1 for inulin (endoinulinase III) [Ettalibi 1990]
Function in Aspergillus ficuum: evolution (the enzyme belongs to the glycoside hydrolase family 32, GH32) [Chikkerur 2018]; in silico evaluation and identification of fungi capable of producing endo-inulinase enzyme, overview. The enzyme endo-inulinase hydrolyzes inulin to short chain fructooligosaccharides (FOS). Molecular docking, and molecular dynamic simulation analyses, structure homology modeling. Docking with kestopentaose substrate [Chikkerur 2018]
Localisation in Aspergillus ficuum: extracellular [Chen 2009, Chikkerur 2018]
Source tissue in Aspergillus ficuum: commercial preparation [Ricca 2009]
Post-translational modification in Aspergillus ficuum: glycoprotein [Ettalibi 1990, Jing 2003]
Variants in Aspergillus ficuum: D298A (mutation within the enlarged cavity formed by the conserved motif W-M(I)-N-D(E)-P-N-G, the so-called loop 1 and the loop 4. 59.7% of wild-typ activity) [Vandamme 2013]; E43D (mutation within the enlarged cavity formed by the conserved motif W-M(I)-N-D(E)-P-N-G, the so-called loop 1 and the loop 4. 5.4% of wild-typ activity) [Vandamme 2013]; F99A (mutation within the enlarged cavity formed by the conserved motif W-M(I)-N-D(E)-P-N-G, the so-called loop 1 and the loop 4. 6.1% of wild-typ activity) [Vandamme 2013]; I70A (mutation within the enlarged cavity formed by the conserved motif W-M(I)-N-D(E)-P-N-G, the so-called loop 1 and the loop 4. 38.9% of wild-typ activity) [Vandamme 2013]; M41A (mutation within the enlarged cavity formed by the conserved motif W-M(I)-N-D(E)-P-N-G, the so-called loop 1 and the loop 4. 56.2% of wild-typ activity) [Vandamme 2013]; N265A (mutation within the enlarged cavity formed by the conserved motif W-M(I)-N-D(E)-P-N-G, the so-called loop 1 and the loop 4. 72.9% of wild-typ activity) [Vandamme 2013]; N42G (mutation within the enlarged cavity formed by the conserved motif W-M(I)-N-D(E)-P-N-G, the so-called loop 1 and the loop 4. 7.1% of wild-typ activity) [Vandamme 2013]; P62G (mutation within the enlarged cavity formed by the conserved motif W-M(I)-N-D(E)-P-N-G, the so-called loop 1 and the loop 4. 0.2% of wild-typ activity) [Vandamme 2013]; Q59A (mutation within the enlarged cavity formed by the conserved motif W-M(I)-N-D(E)-P-N-G, the so-called loop 1 and the loop 4. 2.2% of wild-typ activity) [Vandamme 2013]; R175A (mutation within the enlarged cavity formed by the conserved motif W-M(I)-N-D(E)-P-N-G, the so-called loop 1 and the loop 4. 0.1% of wild-typ activity) [Vandamme 2013]; R295A (mutation within the enlarged cavity formed by the conserved motif W-M(I)-N-D(E)-P-N-G, the so-called loop 1 and the loop 4. 84.6% of wild-typ activity) [Vandamme 2013]; W67A (mutation within the enlarged cavity formed by the conserved motif W-M(I)-N-D(E)-P-N-G, the so-called loop 1 and the loop 4. 2.4% of wild-typ activity) [Vandamme 2013]
Subunits in Aspergillus ficuum: monomer (1 * 49500, SDS-PAGE) [Ettalibi 1990]; x * 34000, isoform Endo-I, x * 31000, isoform Endo-II, SDS-PAGE [Chen 2009]; x * 60000, SDS-PAGE [Chen 2012]; three-dimensional enzyme structure modeling [Chikkerur 2018]
Molecular weight in Aspergillus ficuum: 49500 Da (1 * 49500, SDS-PAGE) [Ettalibi 1990]; 55800 Da (sequence analysis) [Chi 2009]; 31000 Da (x * 34000, isoform Endo-I, x * 31000, isoform Endo-II, SDS-PAGE) [Chen 2009]; 34000 Da (x * 34000, isoform Endo-I, x * 31000, isoform Endo-II, SDS-PAGE) [Chen 2009]; 60000 Da (x * 60000, SDS-PAGE) [Chen 2012]
pH optimum in Aspergillus ficuum: 5 (both isoforms Endo-I and Endo-II) [Chen 2009]; 5 [Chen 2012, Vandamme 2013]
Temperature optimum in Aspergillus ficuum: 45 °C (both isoforms Endo-I and Endo-II) [Chen 2009]; 60 °C [Chen 2012]; 50 °C [Vandamme 2013]
pH stability in Aspergillus ficuum: 4-8 (both isoforms Endo-I and Endo-II) [Chen 2009]
Thermal stability in Aspergillus ficuum: 50 °C (stable below, both isoforms Endo-I and Endo-II) [Chen 2009]
Crystal structure in Aspergillus ficuum: to 1.5 A resolution. Structural arrangement shows a N-terminal 5fold beta-propeller catalytic domain with four beta-sheets and a C-terminal beta-sandwich domain organized in two beta-sheets with five beta-strands. Comparison with other GH32 enzymes reveals the presence of an extra pocket in the isoform INU2 catalytic site, formed by two loops and the conserved motif W-M(I)-N-D(E)-P-N-G. This cavity explains the endo-activity of the enzyme, the critical role of residue Trp40 and particularly the cleavage at the third unit of the inulin(-like) substrates [Pouyez 2012]
Cloning in Aspergillus ficuum: INU2 gene encoding endoinulinase expressed in SUC2-deleted Saccharomyces cerevisiae [Chi 2009]; expression in Escherichia coli [Chen 2012]
Application in Aspergillus ficuum: synthesis (proposed kinetic model for fructose production defined within temperature and substrate concentration ranges of industrial interest such as 40-60°C and 3-60 g/l, respectively. Model is based on a minimum number of parameters. The hypotheses are always specified and assumed only on the basis of convenience and rational consideration. The kinetic model was successfully validated by comparison with a vast set of experimental results) [Ricca 2009]; food industry (the enzyme endo-inulinase hydrolyzes inulin to short chain fructooligosaccharides (FOS) that are potential prebiotics with many health promoting benefits. Production of FOS by endo-inulinase is a single step process that yields high quality FOS and excludes any further purification steps) [Chikkerur 2018]; nutrition (the enzyme endo-inulinase hydrolyzes inulin to short chain fructooligosaccharides (FOS) that are potential prebiotics with many health promoting benefits. Production of FOS by endo-inulinase is a single step process that yields high quality FOS and excludes any further purification steps) [Chikkerur 2018]
Names used in Aspergillus ficuum: endoinulinase [Jing 2003, Chi 2009]; Endo-I [Chen 2009]; Endo-II [Chen 2009]; Inu2 [Pouyez 2012, Vandamme 2013, Chikkerur 2018]; Endo I [Chen 2012]; endo-inulinase [Chikkerur 2018]

References:
[Ettalibi 1990] Ettalibi, M.; Baratti, J.C. Molecular and kinetic properties of Aspergillus ficuum inulinases (1990), Agric. Biol. Chem., 54, 61-68.
[Jing 2003] Jing, W.; Zhengyu, J.; Bo, J.; Xueming, X. Separation and identification of exo- and endoinulinase from Aspergillus ficuum (2003), Curr. Microbiol., 47, 109-112.
[Zaita 2000] Zaita, N.; Fukushige, T.; Tokuda, M.; Ohta, K.; Nakamura, T. Preparation and enzymatic properties of Aspergillus niger endoinulinase immobilized onto various polysaccharide supports (2000), Food Sci. Technol. Res., 6, 34-39.
[Catana 2005] Catana, R.; Ferreira, B.S.; Cabral, J.M.; Fernandes, P. Immobilization of inulinase for sucrose hydrolysis (2005), Food Chem., 91, 517-520.
[Rocha 2005] Rocha, J.R.; Catana, R.; Ferreira, B.S.; Cabral, J.M.; Fernandes, P. Design and characterization of an enzyme system for inulin hydrolysis (2005), Food Chem., 95, 77-82.
[Skowronek 2006] Skowronek, M.; Fiedurek, J. Purification and properties of extracellular endoinulinase from Aspergillus niger 20 OSM (2006), Food Technol. Biotechnol., 44, 53-58.
[Chi 2009] Chi, Z.; Chi, Z.; Zhang, T.; Liu, G.; Yue, L. Inulinase-expressing microorganisms and applications of inulinases (2009), Appl. Microbiol. Biotechnol., 82, 211-220.
[Basso 2010] Basso, A.; Spizzo, P.; Ferrario, V.; Knapic, L.; Savko, N.; Braiuca, P.; Ebert, C.; Ricca, E.; Calabro, V.; Gardossi, L. Endo- and exo-inulinases: enzyme-substrate interaction and rational immobilization (2010), Biotechnol. Prog., 26, 397-405.
[Chen 2009] Chen, H.; Chen, X.; Li, Y.; Wang, J.; Jin, Z.; Xu, X.; Zhao, J.; Chen, T.; Xie, Z. Purification and characterisation of exo- and endo-inulinase from Aspergillus ficuum JNSP5-06 (2009), Food Chem., 115, 1206-1212.
[Torabizadeh 2010] Torabizadeh, H.; Habibi-Rezaei, M.; Safari, M.; Moosavi-Movahedi, A.; Razavi, H. Semi-rational chemical modification of endoinulinase by pyridoxal 5'-phosphate and ascorbic acid (2010), J. Mol. Catal. B, 62, 257-264.
[Ricca 2009] Ricca, E.; Calabro, V.; Curcio, S.; Iorio, G. Fructose production by chicory inulin enzymatic hydrolysis: A kinetic study and reaction mechanism (2009), Process Biochem., 44, 466-470.
[Torabizadeh 2011] Torabizadeh, H.; Habibi-Rezaei, M.; Safari, M.; Moosavi-Movahedi, A.; Sharifizadeh, A.; Azizian, H.; Amanlou, M. Endo-inulinase stabilization by pyridoxal phosphate modification: a kinetics, thermodynamics, and simulation approach (2011), Appl. Biochem. Biotechnol., 165, 1661-1673.
[Nguyen 2011] Nguyen, Q.; Rezessy-Szabo, J.; Czukor, B.; Hoschke, A. Continuous production of oligofructose syrup from Jerusalem artichoke juice by immobilized endo-inulinase (2011), Process Biochem., 46, 298-303.
[Volkov 2012] Volkov, P.V.; Sinitsyna, O.A.; Fedorova, E.A.; Rojkova, A.M.; Satrutdinov, A.D.; Zorov, I.N.; Okunev, O.N.; Gusakov, A.V.; Sinitsyn, A.P. Isolation and properties of recombinant inulinases from Aspergillus sp. (2012), Biochemistry (Moscow), 77, 492-501.
[Pouyez 2012] Pouyez, J.; Mayard, A.; Vandamme, A.M.; Roussel, G.; Perpete, E.A.; Wouters, J.; Housen, I.; Michaux, C. First crystal structure of an endo-inulinase, INU2, from Aspergillus ficuum: discovery of an extra-pocket in the catalytic domain responsible for its endo-activity (2012), Biochimie, 94, 2423-2430.
[Chen 2012] Chen, X.; Xu, X.; Jin, Z.; Chen, H. Expression of an endoinulinase from Aspergillus ficuum JNSP5-06 in Escherichia coli and its characterization (2012), Carbohydr. Polym., 88, 748-753.
[Vandamme 2013] Vandamme, A.M.; Michaux, C.; Mayard, A.; Housen, I. Asparagine 42 of the conserved endo-inulinase INU2 motif WMNDPN from Aspergillus ficuum plays a role in activity specificity (2013), FEBS Open Bio, 3, 467-472.
[He 2014] He, M.; Wu, D.; Wu, J.; Chen, J. Enhanced expression of endoinulinase from Aspergillus niger by codon optimization in Pichia pastoris and its application in inulooligosaccharide production (2014), J. Ind. Microbiol. Biotechnol., 41, 105-114.
[Housseiny 2014] Housseiny, M.M. Production of an endoinulinase from Aspergillus niger AUMC 9375, by solid state fermentation of agricultural wastes, with purification and characterization of the free and immobilized enzyme (2014), J. Microbiol., 52, 389-398.
[Tian 2014] Tian, F.; Khodadadi, M.; Karboune, S. Optimization of levansucrase/endo-inulinase bi-enzymatic system for the production of fructooligosaccharides and oligolevans from sucrose (2014), J. Mol. Catal. B, 109, 85-93.
[Rawat 2015] Rawat, H.; Ganaie, M.; Kango, N. Production of inulinase, fructosyltransferase and sucrase from fungi on low-value inulin-rich substrates and their use in generation of fructose and fructo-oligosaccharides (2015), Antonie Van Leeuwenhoek, 107, 799-811 .
[Huazano-Garcia 2018] Huazano-Garcia, A.; Lopez, M.G. Enzymatic hydrolysis of agavins to generate branched fructooligosaccharides (a-FOS) (2018), Appl. Biochem. Biotechnol., 184, 25-34 .
[Han 2017] Han, Y.Z.; Zhou, C.-C.; Xu, Y.-Y ; Yao, Y.-X.; Chi, Z.; Chi, Z.-M.; Liu, G.-L. High-efficient production of fructo-oligosaccharides from inulin by a two-stage bioprocess using an engineered Yarrowia lipolytica strain (2017), Carbohydr. Polym., 173, 592-599 .
[Xu 2016] Xu, Y.; Zheng, Z.; Xu, Q.; Yong, Q.; Ouyang, J. Efficient Conversion of Inulin to Inulooligosaccharides through Endoinulinase from Aspergillus niger (2016), J. Agric. Food Chem., 64, 2612-2618 .
[Chikkerur 2018] Chikkerur, J.; Samanta, A.K.; Dhali, A.; Kolte, A.P.; Roy, S.; Maria, P. In silico evaluation and identification of fungi capable of producing endo-inulinase enzyme (2018), PLoS ONE, 13, e0200607 .
[Karboune 2018] Karboune, S.; Appanah, N.; Khodaei, N.; Tian, F. Enzymatic synthesis of fructooligosaccharides from sucrose by endo-inulinase-catalyzed transfructosylation reaction in biphasic systems (2018), Process Biochem., 69, 82-91 .